A drug

## Properties
* Formula: C24H30N8O
* Exact mass: 446.2543
* Mol weight: 446.55

## Efficacy
* Antineoplastic, Cyclin-dependent kinase (CDK) inhibitor

## Targets
* CDK4/6

## Pathways of the targets
* Cell cycle (hsa04110)
* PI3K-Akt signaling pathway (hsa04151)
* Pathways in cancer (hsa05200)
* Small cell lung cancer (hsa05222)

## Class
* Antineoplastic
* DG03138  CDK inhibitor

The drug described above: Trilaciclib (USAN/INN)
KEGG drug D11130

## Classification
* Anatomical Therapeutic Chemical (ATC) classification > V VARIOUS > V03 ALL OTHER THERAPEUTIC PRODUCTS > V03A ALL OTHER THERAPEUTIC PRODUCTS > V03AF Detoxifying agents for antineoplastic treatment > V03AF12 Trilaciclib
* Drug groups > Antineoplastic > DG03138  CDK inhibitor
* Target-based classification of drugs > Protein kinases > Serine/threonine kinases > CMGC group > CDK4/6

## Comment
* Reduction of chemotherapy-induced myelosuppression
* ATC code: V03AF12
* Chemical structure group: DG03146
* Product (DG03146): D11987<US>

## Cross-references
* CAS: 1374743-00-6
* PubChem: 376219054
